Organism: Mus musculus

Receptors in cell-cell communication lists:
1. Cd8a (T-cell surface glycoprotein CD8 alpha chain): listed by CellChatDB v2; MHC-I signalling; cell-cell contact; KEGG: mmu04514
2. Cd8b1: listed by CellChatDB v2; MHC-I signalling; cell-cell contact; KEGG: mmu04514
3. Kir3dl1 (Killer cell immunoglobulin-like receptor 3DL1): listed by CellChatDB v2; MHC-I signalling; cell-cell contact; PMID 28484462

Ligand: H2-Q1